SPPL3 (Homo sapiens): relations recorded in Comparative Toxicogenomics Database
This database curates links between chemicals and genes. Its gene-to-gene pairs are inferred by rule, often only because both genes are linked to the same chemical, so the cited papers may not show a direct effect.

SPPL3 has its expression controlled by INS [PMID 28628672].
SPPL3 is affected by 3-isobutyl-1-methyl-7H-xanthine [PMID 28628672]; CGP 52608 [PMID 28238834]; Delta(9)-tetrahydrocannabinol [PMID 29691375]; aristolochic acid A [PMID 33212167]; benzo[a]pyrene [PMID 27901495]; benzo[a]pyrene diol epoxide I [PMID 19150397]; benzo[e]pyrene [PMID 30157460]; bisphenol F [PMID 28628672]; butanal [PMID 26079696]; carbamazepine [PMID 25979313]; dexamethasone [PMID 28628672]; doxorubicin [PMID 29803840]; indometacin [PMID 28628672]; methapyrilene [PMID 30157460]; sunitinib [PMID 31533062]; testosterone [PMID 33359661]; urethane [PMID 28818685]; valproic acid [PMID 25979313].
SPPL3 is in a complex with RORA.